Ortholog: autophagy-related protein 33
KEGG ortholog K19717
Symbol: ATG33

[Pathways]
Mitophagy - yeast (map04139)

[Functional classification]
KEGG Orthology (KO) > Brite Hierarchies > Protein families: genetic information processing > Membrane trafficking
Membrane trafficking > Autophagy > Mitophagy > Other mitophagy associated  proteins

[Genes in model organisms]
Saccharomyces cerevisiae (budding yeast): ATG33

[References]
Kanki T et al. A genomic screen for yeast mutants defective in selective mitochondria autophagy. Mol Biol Cell 20:4730-8 (2009) PMID:19793921
